RANBP10: pathway-derived functional interactions
Reactome functional interaction network. Organism: Homo sapiens.

RANBP10 inhibits (-) [inhibition, shared input] RANBP9, SOS1.
RANBP10 is functionally linked, without direction, to [same complex, same reaction, shared input] HGF, MET.